Tetrahydrofolate interconversion in Staphylococcus aureus (strain MSSA476)

Class: One-carbon metabolism

Member: Formate--tetrahydrofolate ligase, gene fhs (SAS1658), UniProt Q6G8J5, EC 6.3.4.3
  (6S)-5,6,7,8-tetrahydrofolate + formate + ATP = (6R)-10-formyltetrahydrofolate + ADP + phosphate [RHEA:20221]
  Evidence for the pathway: by sequence model
Member: Bifunctional protein FolD, gene folD (SAS0999), UniProt Q6GAF0, EC 1.5.1.5, 3.5.4.9
  (6R)-5,10-methylene-5,6,7,8-tetrahydrofolate + NADP(+) = (6R)-5,10-methenyltetrahydrofolate + NADPH [RHEA:22812]
  (6R)-5,10-methenyltetrahydrofolate + H2O = (6R)-10-formyltetrahydrofolate + H(+) [RHEA:23700]
  Function: Catalyzes the oxidation of 5,10-methylenetetrahydrofolate to 5,10-methenyltetrahydrofolate and then the hydrolysis of 5,10-methenyltetrahydrofolate to 10-formyltetrahydrofolate.
  Evidence for the pathway: by sequence model
Member: Serine hydroxymethyltransferase, gene glyA (SAS2016), UniProt Q6G7J7, EC 2.1.2.1
  (6R)-5,10-methylene-5,6,7,8-tetrahydrofolate + glycine + H2O = (6S)-5,6,7,8-tetrahydrofolate + L-serine [RHEA:15481]
  Cofactors: pyridoxal 5'-phosphate
  Location: Cytoplasm
  Function: Catalyzes the reversible interconversion of serine and glycine with tetrahydrofolate (THF) serving as the one-carbon carrier. This reaction serves as the major source of one-carbon groups required for the biosynthesis of purines, thymidylate, methionine, and other important biomolecules. Also exhibits THF-independent aldolase activity toward beta-hydroxyamino acids, producing glycine and aldehydes, via a retro-aldol mechanism.
  Evidence for the pathway: by sequence model
